Reaction: L-Citrulline + Arsenate <-> L-Ornithine + Carbamoyl arsenate (SABIO-RK)
MetaNetX Reaction: MNXR133633

Escherichia coli: ornithine carbamoyltransferase (EC 2.1.3.3), argI (P04391). Source: Escherichia coli ornithine carbamolytransferase isoenzymes: evolutionary significance and the isolation of lambdaargF and lambdaargI transducing bacteriophages (PMID 789338).
  - L-Citrulline + Arsenate => L-Ornithine + Carbamoyl arsenate; pH 6.8, 37 °C; Km(Arsenate) 0.005 M, Km(L-Citrulline) 0.06 M
Escherichia coli: ornithine carbamoyltransferase (EC 2.1.3.3), argI (P04391), argF (P06960). Source: Anabolic ornithine carbamoyltransferase of Escherichia coli and catabolic ornithine carbamoyltransferase of Pseudomonas putida (PMID 359326).
  - Arsenate + L-Citrulline => L-Ornithine + Carbamoyl arsenate; inhibited by Phosphate; rate law Noncompetitive inhibition; pH 6.8, 37 °C; Ki(Phosphate) 0.011 ± 0.002 M, concentration(Arsenate) 0.025 M, Ki(Phosphate) 0.011 ± 0.002 M
  - L-Citrulline + Arsenate => L-Ornithine + Carbamoyl arsenate; inhibited by Phosphate; rate law Competitive inhibition; pH 6.8, 37 °C; Ki(Phosphate) 0.0016 ± 0.0004 M, concentration(L-Citrulline) 0.04 M
  - Carbamoyl arsenate + L-Ornithine => Arsenate + L-Citrulline; rate law Random Bi Bi; pH 6.8, 37 °C; Ki(Arsenate) 0.005 ± 0.001 M, Ki(L-Citrulline) 0.005 ± 0.001 M, Km(L-Citrulline) 0.04 ± 0.005 M
Escherichia coli: ornithine carbamoyltransferase (EC 2.1.3.3), argF (P06960). Source: Escherichia coli ornithine carbamolytransferase isoenzymes: evolutionary significance and the isolation of lambdaargF and lambdaargI transducing bacteriophages (PMID 789338).
  - L-Citrulline + Arsenate => L-Ornithine + Carbamoyl arsenate; pH 6.8, 37 °C; Km(Arsenate) 0.005 M, Km(L-Citrulline) 0.06 M
Escherichia coli: ornithine carbamoyltransferase (EC 2.1.3.3), argF (P06960), argI (P04391). Source: Anabolic ornithine carbamoyltransferase of Escherichia coli and catabolic ornithine carbamoyltransferase of Pseudomonas putida (PMID 359326).
  - L-Citrulline + Arsenate => L-Ornithine + Carbamoyl arsenate; pH 6.8, 37 °C; Ki(Arsenate) 0.005 ± 0.001 M, concentration(Arsenate) 0.00025 to 0.004 M, concentration(L-Citrulline) 0.008 to 0.08 M, Ki(Arsenate) 0.005 ± 0.001 M
  - L-Citrulline + Arsenate => Carbamoyl arsenate + L-Ornithine; pH 6.8, 37 °C; Ki(L-Citrulline) 0.04 ± 0.005 M, Ki(L-Citrulline) 0.04 ± 0.005 M, concentration(L-Citrulline) 0.008 to 0.08 M, concentration(Arsenate) 0.00025 to 0.004 M
  - Arsenate + L-Citrulline => L-Ornithine + Carbamoyl arsenate; rate law Noncompetitive product inhibition; pH 6.8, 37 °C; Ki(L-Ornithine) 0.002 ± 0.0005 M, Ki(L-Ornithine) 0.002 ± 0.0005 M, concentration(L-Citrulline) 0.04 M
  - Arsenate + L-Citrulline => L-Ornithine + Carbamoyl arsenate; rate law Competitive product inhibition; pH 6.8, 37 °C; Ki(L-Ornithine) 0.0005 ± 0.0001 M, concentration(Arsenate) 0.05 M
Pseudomonas putida: ornithine carbamoyltransferase (EC 2.1.3.3), arcB (P11727). Source: Anabolic ornithine carbamoyltransferase of Escherichia coli and catabolic ornithine carbamoyltransferase of Pseudomonas putida (PMID 359326).
  - L-Citrulline + Arsenate => Carbamoyl arsenate + L-Ornithine; pH 6.8, 30 °C; Ki(Arsenate) 0.085 ± 0.005 M, Ki(Arsenate) 0.018 ± 0.003 M, concentration(L-Citrulline) 0.005 to 0.02 M, concentration(Arsenate) 0.007 to 0.05 M
  - Arsenate + L-Citrulline => L-Ornithine + Carbamoyl arsenate; pH 6.8, 30 °C; Ki(L-Citrulline) 0.005 ± 0.001 M, concentration(Arsenate) 0.027 to 0.104 M, concentration(L-Citrulline) 0.003 to 0.02 M, Ki(L-Citrulline) 0.022 ± 0.002 M
  - Arsenate + L-Citrulline => Carbamoyl arsenate + L-Ornithine; rate law Noncompetitive product inhibition; pH 6.8, 30 °C; Ki(L-Ornithine) 0.0008 ± 0.0001 M, Ki(L-Ornithine) 0.0014 ± 0.0002 M, concentration(L-Citrulline) 0.01 M
  - L-Citrulline + Arsenate => Carbamoyl arsenate + L-Ornithine; rate law Competitive product inhibition; pH 6.8, 30 °C; concentration(Arsenate) 0.05 M, Ki(L-Ornithine) 0.00045 ± 5e-05 M
  - Arsenate + L-Citrulline => L-Ornithine + Carbamoyl arsenate; inhibited by Phosphate; rate law Noncompetitive inhibition; pH 6.8, 30 °C; Ki(Phosphate) 0.019 ± 0.002 M, Ki(Phosphate) 0.034 ± 0.004 M, concentration(Arsenate) 0.05 M
  - Arsenate + L-Citrulline => L-Ornithine + Carbamoyl arsenate; inhibited by Phosphate; rate law Competitive inhibition; pH 6.8, 30 °C; concentration(L-Citrulline) 0.01 M, Ki(Phosphate) 0.0125 ± 0.002 M
  - Carbamoyl arsenate + L-Ornithine => Arsenate + L-Citrulline; rate law Random Bi Bi; pH 6.8, 30 °C; Ki(Arsenate) 0.085 ± 0.005 M, Ki(L-Citrulline) 0.018 ± 0.003 M, Km(L-Citrulline) 0.022 ± 0.002 M